# GPA33
Organism: Homo sapiens
Identifier: Q99795
Protein name: Cell surface A33 antigen

Regulation collected from pathway and interaction resources:
- Signalling regulators without a cited paper, each activates GPA33: CDX1 [Wang]
- KLF4 (Krueppel-like factor 4) induces transcription of GPA33 [DoRothEA-A, ExTRI, GEREDB, HTRI, HTRIdb, NTNU.Curated, TRRUST, DoRothEA confidence A; PMID 12853980, 19551868]
- AR (Androgen receptor) regulates transcription of GPA33 [HTRIdb; PMID 20610535]
- E2F4 (Transcription factor E2F4) regulates transcription of GPA33 [HTRIdb; PMID 17531812]
- FOXP3 (Forkhead box protein P3) regulates transcription of GPA33 [HTRIdb; PMID 20554955]
- PPARA (Peroxisome proliferator-activated receptor alpha) induces transcription of GPA33 [ExTRI, NTNU.Curated; PMID 19551868]
- PPARG (Peroxisome proliferator-activated receptor gamma) induces transcription of GPA33 [ExTRI, NTNU.Curated; PMID 19551868]

Intercellular roles and location: adhesion, cell adhesion, cell surface, plasma membrane transmembrane, receptor, transmembrane, transmembrane predicted